Schematic model of signaling pathways in salinomycin-induced cell growth inhibition and apoptosis
Salinomycin induces cell death via inactivation of Stat3 and downregulation of Skp2. K H Koo, et al. Cell Death Dis. 2013 Jun;4(6):e693. PMC3702291, F7

Schematic model of signaling pathways in salinomycin-induced cell growth inhibition and apoptosis. Salinomycin exerts its antitumor effects by inhibition of oncogenic proteins such as Stat3, cyclin D1, and Skp2 but upregulates the tumor suppressor p27Kip1. Salinomycin inhibits Stat3 activation and thus decreases transcription of its target proteins, including cyclin D1 and survivin, which are important for cell cycle progression and cell survival. Salinomycin activates the APC/Cdh1–Skp2–p27Kip1 pathway, leading to degradation of Skp2 and thus accumulation of the cell cycle inhibitor p27Kip1, which culminates in cell cycle arrest. Salinomycin also activates apoptosis signaling pathways including Akt inactivation and caspase-3 activation, which leads to cell death

Candidate Homo sapiens genes, from OCR of the figure and alias matching: CDK2, APC, CDH1, STAT3, SKP2, BAD, CCND1
